Xylan degradation in Streptomyces sp

Class: Glycan degradation

Member: Endo-1,4-beta-xylanase A, gene xynAS9, UniProt B4XVN1, EC 3.2.1.8
  Endohydrolysis of (1->4)-beta-D-xylosidic linkages in xylans.
  Regulation: Completely inhibited by Hg(2+), unaffected by EDTA.
  Function: Contributes to hydrolysis of hemicellulose, the major component of plant cell-walls. Hydrolyzes xylan to xylose and xylobiose.
Member: Endo-1,4-beta-xylanase B, gene xynBS9, UniProt D7EZJ3, EC 3.2.1.8
  Endohydrolysis of (1->4)-beta-D-xylosidic linkages in xylans.
  Regulation: Is inhibited by Ag(+) and Hg(2+) in vitro. EDTA and other metal cations such as Na(+), K(+), Ca(2+), Cu(2+), Mg(2+), Fe(3+), and Zn(2+) have no effect on catalytic activity.
  Location: Secreted
